Candidate Homo sapiens genes, from OCR of the figure and alias matching: CGAS, CCL5, CXCL10, ISG15, TBK1

Caption: Proposed mechanism of NIPP-induced immune activation. NIPP treatment generates RONS, leading to DNA damage in cancer cells, as indicated by elevated γ-H2AX expression. The aberrant cytosolic DNA fragments are detected by cGAS, which subsequently activates the STING pathway. This signaling cascade promotes the polarization of THP-1 derived macrophages toward a pro-inflammatory M1 phenotype, contributing to the anti-tumor immune response. Created in BioRender. Weiss, M. (2025) https://BioRender.com/mxg10am
Paper: Non-invasive physical plasma activates stimulator of interferon genes pathway in triple negative breast cancer and is associated with increased host immune response. Guilin Wang, et al. Front Immunol. 2025;16(NA). PMC12328447, F6
Pathway figure: NIPP-induced immune activation
